Secondary metabolite biosynthesis in Penicillium oxalicum (part 1 of 2)

Class: Secondary metabolite biosynthesis

Member: Cytochrome P450 monooxygenase poxC, gene poxC, UniProt A0A1W5T1U4, EC 1.-.-.-
  Cofactors: heme
  Location: Membrane; Single-pass membrane protein
  Function: Cytochrome P450 monooxygenase; part of the gene cluster that mediates the biosynthesis of oxaleimides, cytotoxic compounds containing an unusual disubstituted succinimide moietyc (PubMed:28365998). The first step of the pathway is provided by the HR-PKS poxF that serves in a new mode of collaborative biosynthesis with the PKS-NRPS poxE, by providing the olefin containing amino acid substrate via the synthesis of an ACP-bound dec-4-enoate (PubMed:28365998). The cytochrome P450 monooxygenase poxM-catalyzed oxidation at the alpha-position creates the enzyme-bound 2-hydroxydec-4-enoyl-ACP thioester, which may be prone to spontaneous hydrolysis to yield 2-hydroxydec-4-enoic acid due to increased electrophilicity of the carbonyl (PubMed:28365998). 2-hydroxydec-4-enoic acid can then be further oxidized by poxM to yield the alpha-ketoacid 2-oxodec-4-enoicacid, which is reductively aminated by the aminotransferase poxL to yield (S,E)-2-aminodec-4-enoic acid (PubMed:28365998). The Hybrid PKS-NRPS synthetase poxE then performs condensation between the octaketide product of its PKS modules and the amino group of (S,E)-2-aminodec-4-enoic acid which is activated and incorporated by the adenylation domain (PubMed:28365998). The resulting aminoacyl product can be cyclized by the Diels-Alderase PoxQ and reductively released by the reductive (R) domain of poxE to yield an aldehyde intermediate (Probable) (PubMed:28365998). The released aldehyde is then substrate for a Knoevenagel condensation by the hydrolyase poxO followed by an oxidation at the 5-position of the pyrrolidone ring (PubMed:28365998). The presence of the olefin from the amino acid building block allows for migration of the substituted allyl group to occur (PubMed:28365998). This allylic transposition reaction takes place in a conjugate addition, semipinacol-like fashion to yield a succinimide intermediate (PubMed:28365998). Iterative two-electron oxidations of the C7 methyl of the succinimide intermediate to the carboxylic acid can be catalyzed by one of two remaining cytochrome P450 monooxygenasess poxC or poxD to yield oxaleimide A (PubMed:28365998). Subsequent oxidation yields the maleimide scaffold oxaleimide I (PubMed:28365998). Both oxaleimide A and oxaleimide I can undergo oxidative modifications in the decalin ring to yield the series of products oxaleimides B to H (PubMed:28365998).
  Evidence for the pathway: curator inference (PMID:28365998)
Member: Cytochrome P450 monooxygenase poxD, gene poxD, UniProt A0A1W5T1T6, EC 1.-.-.-
  Cofactors: heme
  Location: Membrane; Single-pass membrane protein
  Function: Cytochrome P450 monooxygenase; part of the gene cluster that mediates the biosynthesis of oxaleimides, cytotoxic compounds containing an unusual disubstituted succinimide moiety (PubMed:28365998). The first step of the pathway is provided by the HR-PKS poxF that serves in a new mode of collaborative biosynthesis with the PKS-NRPS poxE, by providing the olefin containing amino acid substrate via the synthesis of an ACP-bound dec-4-enoate (PubMed:28365998). The cytochrome P450 monooxygenase poxM-catalyzed oxidation at the alpha-position creates the enzyme-bound 2-hydroxydec-4-enoyl-ACP thioester, which may be prone to spontaneous hydrolysis to yield 2-hydroxydec-4-enoic acid due to increased electrophilicity of the carbonyl (PubMed:28365998). 2-hydroxydec-4-enoic acid can then be further oxidized by poxM to yield the alpha-ketoacid 2-oxodec-4-enoicacid, which is reductively aminated by the aminotransferase poxL to yield (S,E)-2-aminodec-4-enoic acid (PubMed:28365998). The Hybrid PKS-NRPS synthetase poxE then performs condensation between the octaketide product of its PKS modules and the amino group of (S,E)-2-aminodec-4-enoic acid which is activated and incorporated by the adenylation domain (PubMed:28365998). The resulting aminoacyl product can be cyclized by the Diels-Alderase PoxQ and reductively released by the reductive (R) domain of poxE to yield an aldehyde intermediate (Probable) (PubMed:28365998). The released aldehyde is then substrate for a Knoevenagel condensation by the hydrolyase poxO followed by an oxidation at the 5-position of the pyrrolidone ring (PubMed:28365998). The presence of the olefin from the amino acid building block allows for migration of the substituted allyl group to occur (PubMed:28365998). This allylic transposition reaction takes place in a conjugate addition, semipinacol-like fashion to yield a succinimide intermediate (PubMed:28365998). Iterative two-electron oxidations of the C7 methyl of the succinimide intermediate to the carboxylic acid can be catalyzed by one of two remaining cytochrome P450 monooxygenasess poxC or poxD to yield oxaleimide A (PubMed:28365998). Subsequent oxidation yields the maleimide scaffold oxaleimide I (PubMed:28365998). Both oxaleimide A and oxaleimide I can undergo oxidative modifications in the decalin ring to yield the series of products oxaleimides B to H (PubMed:28365998).
  Evidence for the pathway: curator inference (PMID:28365998)
Member: Hybrid PKS-NRPS synthetase poxE, gene poxE, UniProt A0A1W5T1U1, EC 2.3.1.-, 6.3.2.-
  Function: Hybrid PKS-NRPS synthetase; part of the gene cluster that mediates the biosynthesis of oxaleimides, cytotoxic compounds containing an unusual disubstituted succinimide moiety (PubMed:28365998). The first step of the pathway is provided by the HR-PKS poxF that serves in a new mode of collaborative biosynthesis with the PKS-NRPS poxE, by providing the olefin containing amino acid substrate via the synthesis of an ACP-bound dec-4-enoate (PubMed:28365998). The cytochrome P450 monooxygenase poxM-catalyzed oxidation at the alpha-position creates the enzyme-bound 2-hydroxydec-4-enoyl-ACP thioester, which may be prone to spontaneous hydrolysis to yield 2-hydroxydec-4-enoic acid due to increased electrophilicity of the carbonyl (PubMed:28365998). 2-hydroxydec-4-enoic acid can then be further oxidized by poxM to yield the alpha-ketoacid 2-oxodec-4-enoicacid, which is reductively aminated by the aminotransferase poxL to yield (S,E)-2-aminodec-4-enoic acid (PubMed:28365998). The Hybrid PKS-NRPS synthetase poxE then performs condensation between the octaketide product of its PKS modules and the amino group of (S,E)-2-aminodec-4-enoic acid which is activated and incorporated by the adenylation domain (PubMed:28365998). The resulting aminoacyl product can be cyclized by the Diels-Alderase PoxQ and reductively released by the reductive (R) domain of poxE to yield an aldehyde intermediate (Probable) (PubMed:28365998). The released aldehyde is then substrate for a Knoevenagel condensation by the hydrolyase poxO followed by an oxidation at the 5-position of the pyrrolidone ring (PubMed:28365998). The presence of the olefin from the amino acid building block allows for migration of the substituted allyl group to occur (PubMed:28365998). This allylic transposition reaction takes place in a conjugate addition, semipinacol-like fashion to yield a succinimide intermediate (PubMed:28365998). Iterative two-electron oxidations of the C7 methyl of the succinimide intermediate to the carboxylic acid can be catalyzed by one of two remaining cytochrome P450 monooxygenasess poxC or poxD to yield oxaleimide A (PubMed:28365998). Subsequent oxidation yields the maleimide scaffold oxaleimide I (PubMed:28365998). Both oxaleimide A and oxaleimide I can undergo oxidative modifications in the decalin ring to yield the series of products oxaleimides B to H (PubMed:28365998).
  Evidence for the pathway: experimental (PMID:28365998)
Member: Highly reducing polyketide synthase poxF, gene poxF, UniProt A0A1W5T1T1, EC 2.3.1.-
  Function: Highly reducing polyketide synthase; part of the gene cluster that mediates the biosynthesis of oxaleimides, cytotoxic compounds containing an unusual disubstituted succinimide moiety (PubMed:28365998). The first step of the pathway is provided by the HR-PKS poxF that serves in a new mode of collaborative biosynthesis with the PKS-NRPS poxE, by providing the olefin containing amino acid substrate via the synthesis of an ACP-bound dec-4-enoate (PubMed:28365998). The cytochrome P450 monooxygenase poxM-catalyzed oxidation at the alpha-position creates the enzyme-bound 2-hydroxydec-4-enoyl-ACP thioester, which may be prone to spontaneous hydrolysis to yield 2-hydroxydec-4-enoic acid due to increased electrophilicity of the carbonyl (PubMed:28365998). 2-hydroxydec-4-enoic acid can then be further oxidized by poxM to yield the alpha-ketoacid 2-oxodec-4-enoicacid, which is reductively aminated by the aminotransferase poxL to yield (S,E)-2-aminodec-4-enoic acid (PubMed:28365998). The Hybrid PKS-NRPS synthetase poxE then performs condensation between the octaketide product of its PKS modules and the amino group of (S,E)-2-aminodec-4-enoic acid which is activated and incorporated by the adenylation domain (PubMed:28365998). The resulting aminoacyl product can be cyclized by the Diels-Alderase PoxQ and reductively released by the reductive (R) domain of poxE to yield an aldehyde intermediate (Probable) (PubMed:28365998). The released aldehyde is then substrate for a Knoevenagel condensation by the hydrolyase poxO followed by an oxidation at the 5-position of the pyrrolidone ring (PubMed:28365998). The presence of the olefin from the amino acid building block allows for migration of the substituted allyl group to occur (PubMed:28365998). This allylic transposition reaction takes place in a conjugate addition, semipinacol-like fashion to yield a succinimide intermediate (PubMed:28365998). Iterative two-electron oxidations of the C7 methyl of the succinimide intermediate to the carboxylic acid can be catalyzed by one of two remaining cytochrome P450 monooxygenasess poxC or poxD to yield oxaleimide A (PubMed:28365998). Subsequent oxidation yields the maleimide scaffold oxaleimide I (PubMed:28365998). Both oxaleimide A and oxaleimide I can undergo oxidative modifications in the decalin ring to yield the series of products oxaleimides B to H (PubMed:28365998).
  Evidence for the pathway: experimental (PMID:28365998)
Member: Thioesterase poxG, gene poxG, UniProt A0A1W5T312, EC 2.3.1.-
  Function: Thioesterase; part of the gene cluster that mediates the biosynthesis of oxaleimides, cytotoxic compounds containing an unusual disubstituted succinimide moiety (PubMed:28365998). The first step of the pathway is provided by the HR-PKS poxF that serves in a new mode of collaborative biosynthesis with the PKS-NRPS poxE, by providing the olefin containing amino acid substrate via the synthesis of an ACP-bound dec-4-enoate (PubMed:28365998). The cytochrome P450 monooxygenase poxM-catalyzed oxidation at the alpha-position creates the enzyme-bound 2-hydroxydec-4-enoyl-ACP thioester, which may be prone to spontaneous hydrolysis to yield 2-hydroxydec-4-enoic acid due to increased electrophilicity of the carbonyl (PubMed:28365998). 2-hydroxydec-4-enoic acid can then be further oxidized by poxM to yield the alpha-ketoacid 2-oxodec-4-enoicacid, which is reductively aminated by the aminotransferase poxL to yield (S,E)-2-aminodec-4-enoic acid (PubMed:28365998). The Hybrid PKS-NRPS synthetase poxE then performs condensation between the octaketide product of its PKS modules and the amino group of (S,E)-2-aminodec-4-enoic acid which is activated and incorporated by the adenylation domain (PubMed:28365998). The resulting aminoacyl product can be cyclized by the Diels-Alderase PoxQ and reductively released by the reductive (R) domain of poxE to yield an aldehyde intermediate (Probable) (PubMed:28365998). The released aldehyde is then substrate for a Knoevenagel condensation by the hydrolyase poxO followed by an oxidation at the 5-position of the pyrrolidone ring (PubMed:28365998). The presence of the olefin from the amino acid building block allows for migration of the substituted allyl group to occur (PubMed:28365998). This allylic transposition reaction takes place in a conjugate addition, semipinacol-like fashion to yield a succinimide intermediate (PubMed:28365998). Iterative two-electron oxidations of the C7 methyl of the succinimide intermediate to the carboxylic acid can be catalyzed by one of two remaining cytochrome P450 monooxygenasess poxC or poxD to yield oxaleimide A (PubMed:28365998). Subsequent oxidation yields the maleimide scaffold oxaleimide I (PubMed:28365998). Both oxaleimide A and oxaleimide I can undergo oxidative modifications in the decalin ring to yield the series of products oxaleimides B to H (PubMed:28365998).
  Evidence for the pathway: curator inference (PMID:28365998)
Member: Trans-enoyl reductase poxH, gene poxH, UniProt A0A1W5T4X6, EC 1.-.-.-
  Function: Trans-enoyl reductase; part of the gene cluster that mediates the biosynthesis of oxaleimides, cytotoxic compounds containing an unusual disubstituted succinimide moiety (PubMed:28365998). The first step of the pathway is provided by the HR-PKS poxF that serves in a new mode of collaborative biosynthesis with the PKS-NRPS poxE, by providing the olefin containing amino acid substrate via the synthesis of an ACP-bound dec-4-enoate (PubMed:28365998). The cytochrome P450 monooxygenase poxM-catalyzed oxidation at the alpha-position creates the enzyme-bound 2-hydroxydec-4-enoyl-ACP thioester, which may be prone to spontaneous hydrolysis to yield 2-hydroxydec-4-enoic acid due to increased electrophilicity of the carbonyl (PubMed:28365998). 2-hydroxydec-4-enoic acid can then be further oxidized by poxM to yield the alpha-ketoacid 2-oxodec-4-enoicacid, which is reductively aminated by the aminotransferase poxL to yield (S,E)-2-aminodec-4-enoic acid (PubMed:28365998). The Hybrid PKS-NRPS synthetase poxE then performs condensation between the octaketide product of its PKS modules and the amino group of (S,E)-2-aminodec-4-enoic acid which is activated and incorporated by the adenylation domain (PubMed:28365998). The resulting aminoacyl product can be cyclized by the Diels-Alderase PoxQ and reductively released by the reductive (R) domain of poxE to yield an aldehyde intermediate (Probable) (PubMed:28365998). The released aldehyde is then substrate for a Knoevenagel condensation by the hydrolyase poxO followed by an oxidation at the 5-position of the pyrrolidone ring (PubMed:28365998). The presence of the olefin from the amino acid building block allows for migration of the substituted allyl group to occur (PubMed:28365998). This allylic transposition reaction takes place in a conjugate addition, semipinacol-like fashion to yield a succinimide intermediate (PubMed:28365998). Iterative two-electron oxidations of the C7 methyl of the succinimide intermediate to the carboxylic acid can be catalyzed by one of two remaining cytochrome P450 monooxygenasess poxC or poxD to yield oxaleimide A (PubMed:28365998). Subsequent oxidation yields the maleimide scaffold oxaleimide I (PubMed:28365998). Both oxaleimide A and oxaleimide I can undergo oxidative modifications in the decalin ring to yield the series of products oxaleimides B to H (PubMed:28365998).
  Evidence for the pathway: curator inference (PMID:28365998)
Member: Oxidoreductase poxI, gene poxI, UniProt A0A1W5T323, EC 1.3.1.-
  Function: Oxidoreductase; part of the gene cluster that mediates the biosynthesis of oxaleimides, cytotoxic compounds containing an unusual disubstituted succinimide moiety (PubMed:28365998). The first step of the pathway is provided by the HR-PKS poxF that serves in a new mode of collaborative biosynthesis with the PKS-NRPS poxE, by providing the olefin containing amino acid substrate via the synthesis of an ACP-bound dec-4-enoate (PubMed:28365998). The cytochrome P450 monooxygenase poxM-catalyzed oxidation at the alpha-position creates the enzyme-bound 2-hydroxydec-4-enoyl-ACP thioester, which may be prone to spontaneous hydrolysis to yield 2-hydroxydec-4-enoic acid due to increased electrophilicity of the carbonyl (PubMed:28365998). 2-hydroxydec-4-enoic acid can then be further oxidized by poxM to yield the alpha-ketoacid 2-oxodec-4-enoicacid, which is reductively aminated by the aminotransferase poxL to yield (S,E)-2-aminodec-4-enoic acid (PubMed:28365998). The Hybrid PKS-NRPS synthetase poxE then performs condensation between the octaketide product of its PKS modules and the amino group of (S,E)-2-aminodec-4-enoic acid which is activated and incorporated by the adenylation domain (PubMed:28365998). The resulting aminoacyl product can be cyclized by the Diels-Alderase PoxQ and reductively released by the reductive (R) domain of poxE to yield an aldehyde intermediate (Probable) (PubMed:28365998). The released aldehyde is then substrate for a Knoevenagel condensation by the hydrolyase poxO followed by an oxidation at the 5-position of the pyrrolidone ring (PubMed:28365998). The presence of the olefin from the amino acid building block allows for migration of the substituted allyl group to occur (PubMed:28365998). This allylic transposition reaction takes place in a conjugate addition, semipinacol-like fashion to yield a succinimide intermediate (PubMed:28365998). Iterative two-electron oxidations of the C7 methyl of the succinimide intermediate to the carboxylic acid can be catalyzed by one of two remaining cytochrome P450 monooxygenasess poxC or poxD to yield oxaleimide A (PubMed:28365998). Subsequent oxidation yields the maleimide scaffold oxaleimide I (PubMed:28365998). Both oxaleimide A and oxaleimide I can undergo oxidative modifications in the decalin ring to yield the series of products oxaleimides B to H (PubMed:28365998).
  Evidence for the pathway: curator inference (PMID:28365998)
Member: WD40 repeat protein poxJ, gene poxJ, UniProt A0A1W5T363
  Function: WD40 repeat protein; part of the gene cluster that mediates the biosynthesis of oxaleimides, cytotoxic compounds containing an unusual disubstituted succinimide moiety (PubMed:28365998). The first step of the pathway is provided by the HR-PKS poxF that serves in a new mode of collaborative biosynthesis with the PKS-NRPS poxE, by providing the olefin containing amino acid substrate via the synthesis of an ACP-bound dec-4-enoate (PubMed:28365998). The cytochrome P450 monooxygenase poxM-catalyzed oxidation at the alpha-position creates the enzyme-bound 2-hydroxydec-4-enoyl-ACP thioester, which may be prone to spontaneous hydrolysis to yield 2-hydroxydec-4-enoic acid due to increased electrophilicity of the carbonyl (PubMed:28365998). 2-hydroxydec-4-enoic acid can then be further oxidized by poxM to yield the alpha-ketoacid 2-oxodec-4-enoicacid, which is reductively aminated by the aminotransferase poxL to yield (S,E)-2-aminodec-4-enoic acid (PubMed:28365998). The Hybrid PKS-NRPS synthetase poxE then performs condensation between the octaketide product of its PKS modules and the amino group of (S,E)-2-aminodec-4-enoic acid which is activated and incorporated by the adenylation domain (PubMed:28365998). The resulting aminoacyl product can be cyclized by the Diels-Alderase PoxQ and reductively released by the reductive (R) domain of poxE to yield an aldehyde intermediate (Probable) (PubMed:28365998). The released aldehyde is then substrate for a Knoevenagel condensation by the hydrolyase poxO followed by an oxidation at the 5-position of the pyrrolidone ring (PubMed:28365998). The presence of the olefin from the amino acid building block allows for migration of the substituted allyl group to occur (PubMed:28365998). This allylic transposition reaction takes place in a conjugate addition, semipinacol-like fashion to yield a succinimide intermediate (PubMed:28365998). Iterative two-electron oxidations of the C7 methyl of the succinimide intermediate to the carboxylic acid can be catalyzed by one of two remaining cytochrome P450 monooxygenasess poxC or poxD to yield oxaleimide A (PubMed:28365998). Subsequent oxidation yields the maleimide scaffold oxaleimide I (PubMed:28365998). Both oxaleimide A and oxaleimide I can undergo oxidative modifications in the decalin ring to yield the series of products oxaleimides B to H (PubMed:28365998).
  Evidence for the pathway: curator inference (PMID:28365998)
